A drug

Properties:
- Formula: C15H14ClN3O4S3
- Exact mass: 430.9835
- Mol weight: 431.94

Efficacy:
- Antihypertensive, Diuretic, Na+-Cl- symport inhibitor

Targets:
- SLC12A3 (TSC)

Class:
- Cardiovascular agent
- DG03231  Antihypertensive
- DG01749  Thiazide diuretic
- DG01690  Sulfonamide diuretic
- DG01749  Thiazide diuretic

Name of this drug: Benzthiazide (JAN/INN)
KEGG drug D00651
Also called: Exna (TN)

Classification:
- Drug groups > Cardiovascular agent > DG03231  Antihypertensive > DG01749  Thiazide diuretic
- Drug groups > Cardiovascular agent > DG01690  Sulfonamide diuretic > DG01749  Thiazide diuretic
- Target-based classification of drugs > Transporters > Solute carrier family > SLC12 > SLC12A3 (TSC)

Comment:
- Thiazides
- Same as: C07759

Cross-references:
- CAS: 91-33-8
- PubChem: 7847717
- ChEBI: 3047
- LigandBox: D00651
- J-GLOBAL: J5.235C
